CAMK1G (Homo sapiens): relations recorded in HumanCyc
The pairs below are inferred automatically from reactions and complexes. Any citations are for those, not for the pair itself.

CAMK1G catalyses a step that follows the step catalysed by OGA [PMID 11788610].